N-Methyl-3,4-methylenedioxyamphetamine (part 2 of 2)
Mus musculus, Comparative Toxicogenomics Database, MeSH D018817

- Nipa2, Nlrx1, Nnat, Nol9, Npas2, Npepps, Nr3c1, Nsun6, Nt5e, Ntn4, Nubpl, Nudt12, Nudt15, Numa1, Nup107, Nup160, Nup35, Nup88, Nup98, Obsl1, Ociad1, Or51e1, Or5m9b, Orc4, Osbp2, Osbpl1a, Otud7b, P4ha2, Pabir2, Pabpc4, Papola, Paqr3, Pbrm1, Pcdh12, Pcf11, Pcp4l1, Pcyt1a, Pde1c, Pde4d, Pde7b, Pdgfd, Pdgfra, Pdia3, Pdik1l, Pds5a, Pdzd2, Pdzrn3, Per3, Pex1, Pex11a, Pex12, Pfkfb2, Cpq, Pgm5, Phf10, Phf6, Phka1, Phka2, Phkg1, Phldb2, Pigw, Pim1, Pja2, Pkn2, Pknox1, Pkp4, Plaat3, Pld1, Plekha2, Plxna2, Pms1, Polh, Polr3f, Ppat, Ppig, Ppip5k1, Ppm1b, Ppp1r12b, Ppp1r15b, Ppp2r1b, Ppp2r3a, Ppp2r5c, Ppp3r1, Ppp4r3a, Ppp4r3b, Ppp6r2, Prdm10, Prepl, Prnd, Prpf31, Prpf39, Prpf40a, Prpf4b, Prpf8, Prps2, Prrc2b, Prrg1, Psip1, Psme3ip1, Pstpip2, Ptgr3, Ptpn11, Ptpn21, Ptpn4, Ptprd, Ptprg, Ptprj, Ptprk, Pygo2, Qtrt2, Rab2b, Rab3gap1, Rab5a, Rab8b, Rabep1, Rabgap1l, Ralgapa1, Rapgef2, Rapgef4, Rapgef5, Rasa2, Rb1cc1, Rbbp5, Rbbp6, Rbm26, Rbm45, Rcn2, Rdx, Rgp1, Rgs3, Rgs4, Rhou, Rnasel, Rnf123, Rnf130, Rnf141, Rnf144b, Rnf170, Rnf214, Rnf26, Rnf38, Rnf44, Rock1, Rock2, Rora, Rprd2, Rps27a, Rps6ka5, Rps6kc1, Rrbp1 (PMID 26251327)
- Rrm2b, Rrs1, Rsbn1l, Rufy1, Rufy3, Rundc1, Sacm1l, Samd9l, Sash1, Sbf2, Sbno1, Scaper, Scgb1c1, Scly, Scml4, Sec22c, Sec23a, Sec23ip, Sec31a, Secisbp2, Sel1l, Sema4b, Sema5a, Senp5, Senp8, Serpinb6b, Sf3a3, Sf3b2, Sfmbt1, Sh3pxd2a, Sh3tc2, Shprh, Shq1, Siae, Sidt2, Sik1, Sin3b, Sirt1, Skil, Slc19a2, Slc1a1, Slc20a1, Slc25a36, Slc29a1, Slc29a3, Slc2a12, Slc30a9, Slc31a2, Slc35a3, Slc35e3, Slc36a1, Slc38a1, Slc38a4, Slc39a1, Slc39a10, Slc39a14, Slc39a9, Slc40a1, Slc41a1, Slc4a4, Slc8a1, Slc9a6, Slk, Sltm, Slu7, Smarcal1, Smarcc1, Smc1a, Smg7, Smu1, Smug1, Smurf1, Smurf2, Snap91, Snn, Snx13, Snx9, Sox18, Spart, Specc1l, Sptlc2, Srr, Srsf11, Sspn, St7l, St8sia6, Stard13, Stat5a, Stau1, Stk24, Ston1, Stx18, Stxbp4, Sun1, Synj1, Tab2, Taf1, Taf15, Taf2, Taf7, Tank, Taok3, Tasor, Tbc1d14, Tbc1d23, Tbc1d4, Tbk1, Tcf7l2, Tet1, Tet3, Tfpi, Thap2, Thra, Thrb, Tial1, Tiam2, Timp4, Tlk2, Tlr4, Tmc7, Tmed5, Tmed7, Tmem117, Tmem129, Tmem168, Tmem33, Tmem35a, Tmem45b, Tmod4, Tmtc1, Tmtc3, Tmtc4, Tmx3, Tnfaip3, Tnni3k, Tnpo2, Tnrc6a, Tns3, Togaram1, Tom1l1, Top1, Top2b, Top3a, Top3b, Tor1aip1, Tpcn1, Tpp2, Tpr, Trim34a, Trim35 (PMID 26251327)
- Trim55, Trim63, Spdyaos, Trp53bp2, Trp53inp1, Trpc1, Trpc3, Trpc4ap, Tsc22d2, Tsga10, Tsr1, Ttc3, Ttc38, Ttc9c, Ttn, Tubb4b, Tubgcp5, Twsg1, Txndc11, Txndc5, Txnl4b, Uba6, Ubac2, Ubap2l, Ubd, Ube2ql1, Ube4b, Ubox5, Ubqln1, Ubr4, Ubr7, Ubxn10, Ubxn7, Uckl1, Ulk1, Ulk2, Unc119b, Usp20, Usp48, Usp53, Usp7, Vcpip1, Vps13a, Vps37a, Wac, Wars2, Wasf2, Washc2, Wbp1l, Wdr13, Wdr33, Wdr35, Wdsub1, Wdtc1, Whrn, Wif1, Wnt5a, Yes1, Yipf6, Yy2, Zbtb1, Zbtb11, Zbtb7a, Zc3h11a, Zc3h12c, Zc3h6, Zdhhc17, Zeb1, Zeb2, Zfp128, Zbtb35, Zfp24, Zfp251, Zfp281, Zfp316, Zfp317, Zfp346, Zfp354a, Zfp386, Zfp420, Zfp426, Zfp449, Zfp507, Zfp516, Zfp532, Zfp568, Zfp608, Zfp609, Zfp62, Zfp629, Zfp638, Zfp644, Zfp715, Zfp799, Zfp800, Zfp839, Zmat1, Znfx1, Zscan2, Zzz3 (PMID 26251327)
- Abca1, Abhd14b, Acer2, Ackr1, Adam1a, Adam25, Adam3, Adamts6, Adgrb1, Adgrg6, Adra2c, Adrm1, Aebp1, Aftph, Akr1c18, Alyref, Amy1, Ang2, Ankrd13a, Ankrd33b, Ankzf1, Apex2, Aph1c, Apobec3, Apold1, Arc, Arhgap11a, Arhgap26, Arhgef1, Arhgef10, Arl4d, Arpc1b, Artn, Asb15, Aspn, Asprv1, Atn1, Atoh7, Atp5mc2, Atp7a, Bach2, Baz1a, Bcl2a1d, Bend7, Blzf1, Bmper, Bsx, Btg2, Bud23, Bud31, Camk2a, Camp, Ccdc122, Ccdc86, Ccn1, Ccn2, Ccn4, Cdhr2, Cdk20, Ceacam20, Cebpd, Cenph, Cenpo, Cep192, Cep250, Cers4, Cfap70, Ch25h, Chek1, Chml, Cldn16, Clec12b, Clec2d, Clic3, Cnga2, Cnot7, Cntnap4, Col11a1, Col19a1, Col1a1, Col23a1, Cox7c, Cpap, Cpm, Cpt1c, Creb3l2, Csad, Csf2ra, Csf2rb, Csmd1, Csnk1g3, Ctdspl, Ctla2b, Cxcr2, Cyb561, Cyp2c40, Cyp4f39, Cytl1, D17H6S56E-5, Dact2, Dcaf6, Ddc, Dgkg, Dhx58, Dlx6, Dmrta2, Dnah5, Dnajc1, Dnase1l2, Dnd1, Dpyd, Dram1, Drosha, Duoxa2, Dusp1, Dusp8, Edar, Egr1, Egr2, Egr4, Emilin2, Emilin3, Emx2os, Epb41l4b, Eprs1, Esyt1, Eya2, Fam171b, Far2, Fas, Fau, Fbln7, Fbxl8, Fcho1, Fdx2, Fev, Fgf14, Fgf20, Fndc5, Fos, Fosb, Foxd3, Fpr-rs3, Gadd45a, Gan, Gbp2, Gbp8, Gchfr, Gemin8, Gimap8 (PMID 20188158)
- Gja1, Gnai2, Gnal, Gpr20, Gpr68, Grid1, Grifin, Grin3a, Grm7, Gykl1, H3c14, H3c15, Haghl, Hba-a1, Hdc, Hectd3, Hecw2, Hes1, Hhip, Hnrnpa1, Hnrnph1, Hoxb8, Hspa8, Hspb9, Hydin, Ifi27l2a, Ifi47, Ifit1, Ifna11, Ifnz, Igbp1b, Igf2, Il17f, Il1r1, Immp2l, Impa2, Ino80b, Insm1, Invs, Irf2, Irf9, Irx6, Isg20, Itih1, Kansl1l, Kcnk13, Kcnq2, Kdm5b, Kifc5b, Kir3dl2, Klf10, Klf16, Klf2, Klhl14, Klk1b21, Krtap9-3, Krtcap3, Lama4, Lamc1, Larp7, Lce1i, Lce1m, Lef1, Lgals12, Lsp1, Ltbp4, Ly6g6c, Lypd5, Lyz2, Lzts1, Lzts3, Macroh2a1, Madd, Maff, Magi1, Malat1, Map3k8, Mapk15, Masp2, Med13l, Mep1b, Mettl25b, Mfsd2a, Mirg, Mknk2, Mob3c, Mos, Ms4a6c, Mslnl, Mttp, Mug3-ps, Musk, Mxd4, Mycn, Myod1, Naa16, Naip2, Napb, Ncapg2, Ndel1, Nfatc2, Nfkbiz, Ninl, Nkg7, Nlgn1, Nme1, Nostrin, Npat, Npc1l1, Nr4a1, Nr4a2, Nrbp2, Nsd2, Ntsr1, Nup188, Oas1g, Oasl2, Olfml3, Olfr197, Opcml, Or10a3b, Or10g1, Or10p21, Or13p5, Or1p1, Or2d2, Or2f1b, Or3a1d, Or4c109, Or4e2, Or4p22, Or52h1, Or5bw2, Or5h18, Or5p59, Or5w8, Or6b3, Or9i14, Osbpl9, Otof, Otog, Pard3b, Pax1, Pax2, Pax6, Pcbp3, Pcdh18, Pcdhb18, Pcsk7, Pdgfa (PMID 20188158)
- Pdk4, Peli1, Pelp1, Per2, Pex16, Phkg2, Phox2b, Phxr4, Pi16, Pik3ip1, Pikfyve, Pilrb2, Pin4, Pisd-ps3, Pitpnm3, Pla2g4f, Pld4, Plekhg1, Pln, Ppic, Ppih, Ppl, Prag1, Prim1, Prl4a1, Prph, Psen2, Psg18, Psmb8, Psme4, Ptprb, Ptprn2, Rac2, Ramp2, Rasl11a, Rbm15, Rbm27, Rbm4b, Rdh16, Reep3, Rerg, Rfx4, Rfx7, Rhobtb2, Rims3, Ring1, Ripk3, Ripk4, Rnase1, Rnf152, Rpl37a, Rps2, Rps28, Rps29, Rreb1, Rtf1, Rtl1, S100a8, S100a9, Saxo2, Sema7a, Septin1, Serpinb1a, Sfpq, Sfrp2, Sfxn3, Sgcz, Sgk1, Sidt1, Six4, Skap1, Sla2, Slc22a12, Slc22a13b, Slc25a22, Slc26a11, Slc35d1, Slc38a2, Slc7a1, Slc7a7, Slfn4, Slfn5, Slx1b, Snrnp70, Snrpg, Sntg1, Socs3, Sox11, Sox13, Sox21, Sox7, Sox8, Sp8, Spsb1, Srgap1, Stc1, Steap2, Strm, Suco, Suv39h2, Syt15, Tacc3, Taf4b, Taf5, Tas1r3, Tbata, Tbxa2r, Tent5c, Sinhcaf, Tgfbr3, Tgif2, Tgtp1, Thap6, Thbs4, Tlm, Tm6sf2, Tmem98, Tnc, Tnfrsf1b, Tnfrsf25, Tonsl, Tpi1, Trim17, Trim30a, Trmt10a, Tsen54, Tshz2, Ttc14, Ttr, Tut4, Txlnb, Ubn2, Ucma, Usp18, Usp27x, Usp34, Vav2, Vegfb, Vit, Vmn1r216, Vwa5b2, Wdr27, Wfikkn2, Wfs1, Xylt1, Ythdf2, Zan, Zbtb39, Zc3hav1l, Zfhx2 (PMID 20188158)
- Zfhx4, Zfp189, Zfp36l2, Zfp467, Zfp618, Zhx2, Zic5, Zmym1, Zscan29 (PMID 20188158)
- Ddit3, Fzd8, Ghr, Grm1, Map2k2, Map2k7, Npy, P2rx7, Ppp2r2d, Sstr2, Sstr4 (PMID 19285098)
- Pomc (PMID 19523041)

N-Methyl-3,4-methylenedioxyamphetamine results in increased methylation of promoter:
- Abcc8, Abr, Acadsb, Acat3, Ackr1, Acp5, Acvr1b, Add3, Adipoq, Afg3l2, Ager, Agt, Aldh3b1, Alox12, Ank3, Apoc1, Atf2, Atp6v0a1, Atp6v0a2, mt-Atp8, Atxn7l1, Qtgal, Bag6, Baz1b, Bcl11a, Bend7, Bicc1, Bola2, Bpnt1, Bptf, Brwd1, C4a, Camkk2, Capg, Ccdc137, Cd1d1, Cd247, Cd59b, Cd86, Cdc42bpa, Cdk8, Cend1, Cep76, Cfb, Cidec, Ckmt1, Cnot10, Cnot4, Cpsf3, Cpt1c, Csl, Cul4a, Cul5, Cyp4b1, Dagla, Dbp, Dcun1d2, Dgke, Dnajc13, Dnajc28, Dnajc3, Dpep1, Dsg2, Ecsit, Eeig1, Eif1, Eif5, Erap1, Erbb3, Erbin, Ermp1, Evi5, Exoc3l, F10, Fgd4, Fkbp15, Flywch1, Fnbp1, Gpam, Gpat3, Gpld1, Gstt2, H13, H2-Aa, H2-Q10, H2-T23, Heatr5b, Hjurp, Hmgcs2, Hmmr, Hps1, Hsp90b1, Hspg2, Hsph1, Ifi44, Igf2bp2, Ik, Ikbip, Ipo11, Irag2, Itgb6, Itih5, Itsn1, Jade1, Kcnj5, Kcnn4, Keap1, Kif1b, Kpna1, Kpna6, Laptm5, Lipa, Lmbrd2, Lrrc27, Ltbp1, Lxn, Lysmd3, Mamstr, Map2k6, Matr3, Mcu, Mff, Mier1, Mkln1, Mrps5, Mtmr1, Mtmr10, Myg1, Myh11, Myl6, Naglu, Nck1, Ndst1, Nf2, Nfix, Nfyb, Ngly1, Nhsl1, Nnat, Npepps, Nrm, Ntn4, Nup35, Obsl1, Odc1, Olfml3, Or5m9b, Osbp2, Papola, Pck1 (PMID 26251327)
- Pck2, Pcyt1a, Pdzd2, Per3, Pex1, Pex11a, Pfkfb2, Pgm5, Phf10, Pip5k1a, Pknox1, Pkp4, Prepl, Prnd, Prpf31, Prrc2b, Prrt2, Ptprk, Pygo2, Rbp4, Retn, Rgs10, Rmnd1, Rnf26, Rnmt, Rps2, Rps27a, Rrbp1, Sbno1, Scd1, Scgb1c1, Scly, Scml4, Septin14, Clasrp, Sik1, Sin3b, Slc20a1, Slc25a36, Slc29a3, Slc31a2, Slc38a4, Slc4a4, Slfn5, Smurf2, Srp72, Srr, Stau1, Stk24, Sv2a, Taf2, Tasor, Tbk1, Tcf7l2, Tent5b, Tmem117, Tmem168, Tmod4, Tnrc6a, Traf5, Tsga10, Tspan17, Tuba3a, Tubb3, Twsg1, Uba6, Ubap2l, Ubxn10, Vps37a, Wbp1l, Wdr13, Wdr62, Wdsub1, Wfikkn2, Zbtb8os, Zc3h12c, Zdhhc17, Zfhx2, Zfp516, Zfp568, Zfp609, Zfp629, Zfp799 (PMID 26251327)

N-Methyl-3,4-methylenedioxyamphetamine results in decreased methylation of promoter:
- Ablim2, Bdp1, Ca3, Chrm2, Dcun1d1, Dlg1, Dlst, Endou, Entrep3, F13a1, Fbxl12, Fyco1, Gale, Gpr137b, Hs3st5, Mxd1, Nfe2l1, Nin, Nrip2, Pi16, Ppp6r3, Ptprj, Rps6ka5, Sh3glb1, Shox2, Slc36a1, Tmem129, Top3a, Txnl4b (PMID 26251327)

N-Methyl-3,4-methylenedioxyamphetamine affects the methylation of promoter:
- Acin1, Arhgef12, Cebpa, Clip1, Cntn2, Cyb5d1, E4f1, Esrrb, Fbxl16, Gaa, Mettl17, Myh7, Pigw, Rnasel, Rnf130, Sf3a3, Stx1a, Tle1, Tns3, Ttn, Tubb4b, Wnt5a (PMID 26251327)

N-Methyl-3,4-methylenedioxyamphetamine results in increased expression of protein:
- Gsk3b, Siah1a (PMID 19285098)
- Mt1, Mt2 (PMID 15306638)
- Fos (PMID 14751419)
- Gfap (PMID 15337264)
- Itgam (PMID 19882200)

N-Methyl-3,4-methylenedioxyamphetamine results in decreased activity of protein:
- Cat, Sod1 (PMID 11435997)

N-Methyl-3,4-methylenedioxyamphetamine affects the expression of mRNA:
- Mapk11 (PMID 26251327)
- Rnd2 (PMID 17196187)

Interactions in context:
- SOD1 protein inhibits the reaction [N-Methyl-3,4-methylenedioxyamphetamine results in decreased activity of CAT protein] (PMID 11435997)
- COMT protein affects the metabolism of and affects the susceptibility to N-Methyl-3,4-methylenedioxyamphetamine (PMID 24591155)
- Caffeine promotes the reaction [N-Methyl-3,4-methylenedioxyamphetamine results in increased expression of GFAP protein] (PMID 19882200)
- Caffeine promotes the reaction [N-Methyl-3,4-methylenedioxyamphetamine results in increased expression of ITGAM protein] (PMID 19882200)
- NOS1 protein affects the susceptibility to N-Methyl-3,4-methylenedioxyamphetamine (PMID 15542708)
- OGG1 gene mutant form results in increased susceptibility to N-Methyl-3,4-methylenedioxyamphetamine (PMID 26629949)
- naltrindole inhibits the reaction [N-Methyl-3,4-methylenedioxyamphetamine results in decreased expression of POMC mRNA] (PMID 19523041)
- SL 327 inhibits the reaction [N-Methyl-3,4-methylenedioxyamphetamine results in increased expression of RND3 mRNA] (PMID 17196187)
- SOD1 protein inhibits the reaction [N-Methyl-3,4-methylenedioxyamphetamine results in decreased activity of SOD1 protein] (PMID 11435997)
- TAAR1 protein results in increased uptake of N-Methyl-3,4-methylenedioxyamphetamine (PMID 30776375)

Effects on cell and tissue processes:
- N-Methyl-3,4-methylenedioxyamphetamine affects acetaldehyde metabolic process, in Hepatocytes, Cells, Cultured (PMID 30255327)
- [N-Methyl-3,4-methylenedioxyamphetamine affects acetaldehyde metabolic process] which results in decreased secretion of Acetaldehyde, in Hepatocytes, Cells, Cultured (PMID 30255327)
- N-Methyl-3,4-methylenedioxyamphetamine results in decreased aspartate biosynthetic process, in Hepatocytes, Cells, Cultured (PMID 30255327)
- MFN2 protein inhibits the reaction [[N-Methyl-3,4-methylenedioxyamphetamine co-treated with N-Methyl-3,4-methylenedioxyamphetamine metabolite] results in decreased axonal transport of mitochondrion], in Hippocampus, Neurons, Cells, Cultured, Mitochondria (PMID 24595818)
- [N-Methyl-3,4-methylenedioxyamphetamine co-treated with N-Methyl-3,4-methylenedioxyamphetamine metabolite] results in decreased axonal transport of mitochondrion, in Hippocampus, Neurons, Cells, Cultured, Mitochondria (PMID 24595818)
- N-Methyl-3,4-methylenedioxyamphetamine affects citrate metabolic process, in Hepatocytes, Cells, Cultured (PMID 30255327)
- N-Methyl-3,4-methylenedioxyamphetamine affects formaldehyde metabolic process, in Hepatocytes, Cells, Cultured (PMID 30255327)
- [N-Methyl-3,4-methylenedioxyamphetamine affects formaldehyde metabolic process] which results in increased secretion of Formaldehyde, in Hepatocytes, Cells, Cultured (PMID 30255327)
- N-Methyl-3,4-methylenedioxyamphetamine affects fumarate metabolic process, in Hepatocytes, Cells, Cultured (PMID 30255327)
- [N-Methyl-3,4-methylenedioxyamphetamine affects fumarate metabolic process] which results in decreased abundance of Fumarates, in Hepatocytes, Cells, Cultured (PMID 30255327)
- N-Methyl-3,4-methylenedioxyamphetamine results in decreased glutamate biosynthetic process, in Hepatocytes, Cells, Cultured (PMID 30255327)
- N-Methyl-3,4-methylenedioxyamphetamine affects glyoxal metabolic process, in Hepatocytes, Cells, Cultured (PMID 30255327)
- [N-Methyl-3,4-methylenedioxyamphetamine affects glyoxal metabolic process] which results in increased secretion of Glyoxal, in Hepatocytes, Cells, Cultured (PMID 30255327)
- N-Methyl-3,4-methylenedioxyamphetamine affects malate metabolic process, in Hepatocytes, Cells, Cultured (PMID 30255327)
- [N-Methyl-3,4-methylenedioxyamphetamine affects malate metabolic process] which results in decreased abundance of malic acid, in Hepatocytes, Cells, Cultured (PMID 30255327)
- N-Methyl-3,4-methylenedioxyamphetamine affects methyl ethyl ketone metabolic process, in Hepatocytes, Cells, Cultured (PMID 30255327)
- [N-Methyl-3,4-methylenedioxyamphetamine affects methyl ethyl ketone metabolic process] which results in increased secretion of methylethyl ketone, in Hepatocytes, Cells, Cultured (PMID 30255327)
- N-Methyl-3,4-methylenedioxyamphetamine results in increased palmitic acid biosynthetic process, in Hepatocytes, Cells, Cultured (PMID 30255327)
- N-Methyl-3,4-methylenedioxyamphetamine affects positive regulation of cell death, in Neurons, Cell Line (PMID 24211539)
- Acetylcysteine inhibits the reaction [N-Methyl-3,4-methylenedioxyamphetamine metabolite results in increased P-type sodium:potassium-exchanging transporter activity], in Brain, Synaptosomes (PMID 36104498)
- N-Methyl-3,4-methylenedioxyamphetamine metabolite results in increased P-type sodium:potassium-exchanging transporter activity, in Brain, Synaptosomes (PMID 36104498)
- MFN2 protein inhibits the reaction [[N-Methyl-3,4-methylenedioxyamphetamine co-treated with N-Methyl-3,4-methylenedioxyamphetamine metabolite] affects regulation of mitochondrial fission], in Hippocampus, Neurons, Cells, Cultured, Mitochondria (PMID 24595818)
- [N-Methyl-3,4-methylenedioxyamphetamine co-treated with N-Methyl-3,4-methylenedioxyamphetamine metabolite] affects regulation of mitochondrial fission, in Hippocampus, Neurons, Cells, Cultured, Mitochondria (PMID 24595818)
- MFN2 protein inhibits the reaction [[N-Methyl-3,4-methylenedioxyamphetamine co-treated with N-Methyl-3,4-methylenedioxyamphetamine metabolite] affects regulation of mitochondrial fusion], in Hippocampus, Neurons, Cells, Cultured, Mitochondria (PMID 24595818)
- [N-Methyl-3,4-methylenedioxyamphetamine co-treated with N-Methyl-3,4-methylenedioxyamphetamine metabolite] affects regulation of mitochondrial fusion, in Hippocampus, Neurons, Cells, Cultured, Mitochondria (PMID 24595818)
- Caffeine promotes the reaction [N-Methyl-3,4-methylenedioxyamphetamine affects response to toxic substance], in Neurons, Cell Line (PMID 24211539)
